Curated lipid reactions of one Homo sapiens enzyme (SwissLipids):

1. 1,2-di-(9Z-octadecenoyl)-sn-glycerol + ATP => 1,2-di-(9Z-octadecenoyl)-sn-glycero-3-phosphate + ADP + H+ (RHEA:40328)

This is DGKK (Diacylglycerol kinase kappa, Q5KSL6), Homo sapiens.